tRNA (adenine-N(1)-)-methyltransferase catalytic subunit TRMT61A (gene TRMT61A, UniProt A6H791, BMDBP00394)

Organism: Bos taurus
Type: enzyme
EC: 2.1.1.220, 2.1.1.-
General function: Translation, ribosomal structure and biogenesis
Specific function: Catalytic subunit of tRNA (adenine-N(1)-)-methyltransferase, which catalyzes the formation of N(1)-methyladenine at position 58 (m1A58) in initiator methionyl-tRNA. Catalytic subunit of mRNA N(1)-methyltransferase complex, which mediates methylation of adenosine residues at the N(1) position of a small subset of mRNAs: N(1) methylation takes place in tRNA T-loop-like structures of mRNAs and is only present at low stoichiometries.

Associated metabolites:
S-Adenosylmethionine